Spo0F (spo0F, UniProt P06628)

Organism: Bacillus subtilis subsp. subtilis str. 168
EC: 2.7.-.-

Regulation:
Spo0A activates (+) Spo0F

Function:
Key element in the phosphorelay regulating sporulation initiation. Phosphorylation of spo0B during sporulation initiation.